PEX11A (peroxisomal biogenesis factor 11 alpha)
Signalling relations curated in SPIKE. Organism: Homo sapiens.

- Interacts with: PEX19 (IP) [PMID 16189514]